# Ribulose-5-phosphate 3-epimerase (Ribulose-phosphate 3-epimerase, rpe, UniProt P0AG07)

Organism: Escherichia coli K-12
EC: 5.1.3.1

## Function
Involved in catalytic activity. D-ribulose 5-phosphate = D-xylulose 5- phosphate.

## Reactions catalysed
D-Ribulose 5-phosphate <=> Xylulose 5-phosphate